Regulon: ArgR regulon
Species: Pseudoalteromonas tunicata D2
Database: RegPrecise 3
Biological process: Arginine biosynthesis; Arginine degradation
Effector: Arginine
Regulator family: ArgR
Regulator locus tag: PTD2_02901, PTD2_08504
Regulog: ArgR - Alteromonadales
Regulator type: Transcription factor
Regulation mode: repressor (activator)
Size: 12 genes in 5 operons
Method: comparative genomics reconstruction; positions are relative to the first gene's start codon

Regulated operons:
- gltB-gltD. Sites: TGTGAATAAATATTCACA at -325 (score 4.9); CATGAATATGTATTCAAA at -138 (score 4.8). Genes: gltB (PTD2_10749): Glutamate synthase [NADPH] large chain (EC 1.4.1.13); gltD (PTD2_10744): Glutamate synthase [NADPH] small chain (EC 1.4.1.13).
- argR. Site: ACTGCATAAACATGCACT at -126 (score 4.7). Genes: argR (PTD2_08504): Arginine metabolism transcriptional regulator ArgR.
- argC-argB-argF-argG-argH. Sites: CAAAAATAATTATGCAAT at -177 (score 4.5); ATTGCATATTAATTTAAT at -156 (score 5.1). Genes: argC (PTD2_13824): N-acetyl-gamma-glutamyl-phosphate reductase (EC 1.2.1.38); argB (PTD2_13819): Acetylglutamate kinase (EC 2.7.2.8); argF (PTD2_13814): Ornithine carbamoyltransferase (EC 2.1.3.3); argG (PTD2_13809): Argininosuccinate synthase (EC 6.3.4.5); argH (PTD2_13804): Argininosuccinate lyase (EC 4.3.2.1) / N-acetylglutamate synthase (EC 2.3.1.1).
- astC-astA-astD. Sites: TTGGTATATTAATGCAAT at -281 (score 4.3); CGTAAATACTTATTCATA at -202 (score 4.2). Genes: astC (PTD2_16426): Succinylornithine transaminase (EC 2.6.1.81); astA (PTD2_16421): Arginine N-succinyltransferase (EC 2.3.1.109); astD (PTD2_16416): Succinylglutamic semialdehyde dehydrogenase (EC 1.2.1.71).
- argE. Sites: ATTAAATTAATATGCAAT at -47 (score 5); ATTGCATAATTATTTTTG at -26 (score 4.5). Genes: argE (PTD2_13829): Acetylornithine deacetylase (EC 3.5.1.16).
